3-Ketopimeloyl-ACP-methyl-esters (cpd22028) in ModelSEED biochemistry

formula C22H36N3O12PR2S, charge 0; SMILES *[NH2+][C@@H](COP(=O)([O-])OCC(C)(C)[C@@H](O)C(=O)NCCC(=O)NCCSC(=O)CC(=O)CCCC(=O)OC)C(*)=O

Synonyms: a 3-ketopimeloyl-[acp] methyl ester; a 3-ketopimeloyl-[acyl-carrier protein] methyl ester; a 3-ketopimelyl-[acp] methyl ester; a 3-ketopimelyl-[acyl-carrier protein] methyl ester; a 3-oxo-pimeloyl-[acp] methyl ester; a 3-oxo-pimelyl-[acp] methyl ester; a 3-oxopimeloyl-[acp] methyl ester; a 3-oxopimelyl-[acp] methyl ester

MetaCyc 3-Ketopimeloyl-ACP-methyl-esters

Formed in:
- Malonyl-acyl-carrierprotein- + Glutaryl-ACP-methyl-esters <=> CO2 + ACP + 3-Ketopimeloyl-ACP-methyl-esters (rxn21860, EC 2.3.1.41)
Consumed in:
- NADPH + H+ + 3-Ketopimeloyl-ACP-methyl-esters <=> NADP + 3-hydroxypimeloyl-ACP-methyl-esters (rxn21861, EC 1.1.1.100)